Pikromycin (cpd08796) in ModelSEED biochemistry

formula C28H48NO8, charge 1, mass 526.0; SMILES CC[C@H]1OC(=O)[C@H](C)C(=O)[C@H](C)[C@@H](O[C@@H]2O[C@H](C)C[C@H]([NH+](C)C)[C@H]2O)[C@@H](C)C[C@@H](C)C(=O)/C=C/[C@]1(C)O; InChIKey UZQBOFAUUTZOQE-VSLWXVDYSA-O

Synonyms: (3R,5R,6S,7S,9R,11E,13S,14R)-14-ethyl-13-hydroxy-3,5,7,9,13-pentamethyl-2,4,10-trioxooxacyclotetradec-11-en-6-yl 3,4,6-trideoxy-3-(dimethylazaniumyl)-beta-D-xylo-hexopyranoside; picromycin

KEGG C11999; MetaCyc CPD-13835; ChEBI 76800

Formed in:
- NADPH + O2 + H+ + Narbomycin => H2O + NADP + Pikromycin (rxn04325)
- H2O [inside] + ATP [inside] + Pikromycin [inside] => ADP [inside] + Phosphate [inside] + H+ [inside] + Pikromycin [outside] (rxn18775, EC 3.6.3.44)
- O2 + 2 H+ + Narbomycin + 2 Reduced-ferredoxins <=> H2O + Pikromycin + 2 Oxidized-ferredoxins (rxn43550)
- O2 + 2 H+ + Narbomycin + 2 reduced [2Fe-2S]-[ferredoxin] <=> H2O + Pikromycin + 2 oxidized [2Fe-2S]-[ferredoxin] (rxn51084)
Consumed in:
- O2 + 2 H+ + Pikromycin + 2 Reduced-ferredoxins <=> H2O + 2 Oxidized-ferredoxins + Novapikromyin (rxn44486)